methanogenesis from H2 and CO2

Source: MetaCyc pathway diagram

Processes:
1. a formylmethanofuran + THMPT + H+ <=> a methanofuran + 5-formyl-tetrahydromethanopterin
   catalysed by: Ftr
2. 5-formyl-tetrahydromethanopterin + H+ <=> 5,10-methenyltetrahydromethanopterin + H2O
   catalysed by: Mch; Mch (needs or is activated by Mg2+) (inhibited by 10-formyl-tetrahydromethanopterin, Mn2+); Mch (needs or is activated by Na+)
3. 5,10-methenyltetrahydromethanopterin + H2 <=> H+ + 5,10-methylene-tetrahydromethanopterin
   catalysed by: Hmd
4. 5,10-methylene-tetrahydromethanopterin + a reduced coenzyme F420 <=> N5-methyltetrahydromethanopterin + an oxidized coenzyme F420
   catalysed by: Mer
5. coenzyme M + N5-methyltetrahydromethanopterin + 2 Na+ <=> methyl-CoM + THMPT + 2 Na+
   catalysed by: methyl-H4MPT:coenzyme M methyltransferase (MtrH, MtrF, MtrC, MtrA, MtrG, MtrE, MtrD, MtrB) (needs or is activated by Coα-[α-(5-hydroxybenzimidazolyl)]-cobamide [plasma membrane], an iron-sulfur cluster [plasma membrane]) (inhibited by O2 [plasma membrane])
6. a formylmethanofuran + H2O + 2 an oxidized ferredoxin [iron-sulfur] cluster <=> a methanofuran + 2 a reduced ferredoxin [iron-sulfur] cluster + CO2 + H+
   catalysed by: formylmethanofuran dehydrogenase, molybdenum enzyme (FmdB, FwdA, FmdC) (needs or is activated by guanylyl molybdenum cofactor) (inhibited by hydrogen cyanide); formylmethanofuran dehydrogenase, tungsten enzyme (FwdD, FwdB, FwdA, FwdC); formylmethanofuran dehydrogenase (FmdE, FmdC, FmdA, FmdD, FmdB, FmdF) (needs or is activated by guanylyl molybdenum cofactor, a [4Fe-4S] iron-sulfur cluster) (inhibited by hydrogen cyanide)

Identifier: METHANOGENESIS-PWY
